Yi2003_GproteinCycle (BioModels BIOMD0000000072)

Organism: Saccharomyces cerevisiae
Publication: PMID 12960402
Annotated as: GO:0031684

The paper describes both wild-type and mutant cells of G protein cycle by using different values of G protein deactivation. We chosed the wild-type, k=0.11 s-1.
The unit of the concentration for the proteins are numbers of molecules per cell.
Figure5(A) was reproduced with COPASI 4.0 (Build 18) and SBML_odeSolver. Figure5(B) was reproduced with COPASI 4.0 (Build 18).

Compartments: cell (size 1) GO:0005623

Species
- Ligand: symbol L; initial 6.02e+17; UniProt P34165 MFA1; UniProt P34166 MFA2; InterPro IPR006742
- Receptor: symbol R; initial 10000; UniProt P06842 STE2
- Inactive heterotrimeric G-protein: symbol G; initial 7000; GO:0005834
- Free levels of G-beta-gamma: symbol Gbg; initial 3000; GO:0031680
- G-alpha-GDP: symbol Gd; initial 3000; InterPro IPR001019; KEGG C00035; CHEBI:17552
- G-alpha-GTP: symbol Ga; initial 0; InterPro IPR001019; KEGG C00044; CHEBI:15996
- Receptor-Ligand: symbol RL; initial 0; GO:0043235; UniProt P34165 MFA1; UniProt P06842 STE2; UniProt P34166 MFA2

Reactions
1. Ligand-Receptor Association: Ligand + Receptor <=> Receptor-Ligand
   rate = cell * (k1 * L * R - k2 * RL)
   with k1 = 3.32e-18, k2 = 0.01
   GO:0004934, GO:0001664, GO:0005102
2. Receptor Synthesis: (nothing) => Receptor
   rate = cell * v
   with v = 4
   GO:0006412
3. Receptor Degradation: Receptor => (nothing)
   rate = cell * k1 * R
   with k1 = 0.0004
   GO:0030163
4. Heterotrimeric G-Protein Formation: G-alpha-GDP + Free levels of G-beta-gamma => Inactive heterotrimeric G-protein
   rate = cell * k1 * Gd * Gbg
   with k1 = 1
   GO:0001965, GO:0031683
5. G-protein Activation: Inactive heterotrimeric G-protein => G-alpha-GTP + Free levels of G-beta-gamma
   modifier: Receptor-Ligand (raises the rate)
   rate = cell * k1 * RL * G
   with k1 = 1e-05
   GO:0004930, GO:0043241
6. Receptor-Ligand Degradation: Receptor-Ligand => (nothing)
   rate = cell * k1 * RL
   with k1 = 0.004
   GO:0030163
7. G-protein Inactivation : G-alpha-GTP => G-alpha-GDP
   rate = cell * k1 * Ga
   with k1 = 0.11
   GO:0003924